Transcription factor: MAFF (MAF bZIP transcription factor F)
Species: Homo sapiens
Database: TRRUST v2
Content: regulatory links found by sentence-based text mining and checked by hand

Targets, direction not stated (1):
- OXTR (oxytocin receptor): PMID 10527846
